Caption: The proposed metabolic pathway of FLU in H. contortus adults.
Paper: Metabolism of albendazole, ricobendazole and flubendazole in Haemonchus contortus adults: Sex differences, resistance-related differences and the identification of new metabolites. Lucie Raisová Stuchlíková, et al. Int J Parasitol Drugs Drug Resist. 2018 Apr;8(1):50-58. PMC6114105, Fig. 1
Pathway figure: The proposed metabolic pathway of FLU in H
